Ortholog: acetyl-CoA-benzylalcohol acetyltransferase
KEGG ortholog K21380
Symbol: BEAT
EC: 2.3.1.224

Functional classification:
- KEGG Orthology (KO) > Not Included in Pathway or Brite > Unclassified: metabolism > Enzymes with EC numbers
- Enzymes > 2. Transferases > 2.3  Acyltransferases > 2.3.1  Transferring groups other than aminoacyl groups > 2.3.1.224  acetyl-CoA-benzylalcohol acetyltransferase

References:
- Dudareva N et al. Acetyl-CoA:benzylalcohol acetyltransferase--an enzyme involved in floral scent production in Clarkia breweri. Plant J 14:297-304 (1998) PMID:9628024
